S-adenosyl-L-methionine biosynthesis in Carica papaya (Papaya)

Class: Amino-acid biosynthesis

Sub-pathway: S-adenosyl-L-methionine from L-methionine
Step 1 of 1: S-adenosylmethionine synthase, gene SAMS, UniProt Q8GTL5, EC 2.5.1.6
  L-methionine + ATP + H2O = S-adenosyl-L-methionine + phosphate + diphosphate [RHEA:21080]
  Cofactors: Mn(2+), Mg(2+), Co(2+), K(+)
  Location: Cytoplasm
  Function: Catalyzes the formation of S-adenosylmethionine from methionine and ATP. The reaction comprises two steps that are both catalyzed by the same enzyme: formation of S-adenosylmethionine (AdoMet) and triphosphate, and subsequent hydrolysis of the triphosphate.
  Evidence for the pathway: by similarity
